Reaction: 1-decanoyl-CoA (MNXM1092837) + NADH (MNXM10) + acetyl-CoA (MNXM1104266) + FADH2 (MNXM1105762) = dodecanedioyl-CoA (MNXM1092904) + FAD (MNXM1364149) + CoA (MNXM727276) + NAD(+) (MNXM8)
Not balanced or not checked.
Compounds:
- 1-decanoyl-CoA (MNXM1092837; biggM:decoa)
- NADH (MNXM10; chebi:57945), C21H27N7O14P2, charge -2, SMILES NC(=O)C1=CN([C@@H]2O[C@H](COP(=O)([O-])OP(=O)([O-])OC[C@H]3O[C@@H](N4C=NC5=C4N=CN=C5N)[C@H](O)[C@@H]3O)[C@@H](O)[C@H]2O)C=CC1
- acetyl-CoA (MNXM1104266; chebi:57288), C23H34N7O17P3S, charge -4, SMILES CC(=O)SCCNC(=O)CCNC(=O)[C@H](O)C(C)(C)COP(=O)([O-])OP(=O)([O-])OC[C@H]1O[C@@H](N2C=NC3=C2N=CN=C3N)[C@H](O)[C@@H]1OP(=O)([O-])[O-]
- FADH2 (MNXM1105762; chebi:58307), C27H33N9O15P2, charge -2, SMILES CC1=CC2=C(C=C1C)N(C[C@H](O)[C@H](O)[C@H](O)COP(=O)([O-])OP(=O)([O-])OC[C@H]1O[C@@H](N3C=NC4=C3N=CN=C4N)[C@H](O)[C@@H]1O)C1=C(N2)C(=O)NC(=O)N1
- dodecanedioyl-CoA (MNXM1092904; chebi:76315), C33H51N7O19P3S, charge -5, SMILES CC(C)(COP(=O)([O-])OP(=O)([O-])OC[C@H]1O[C@@H](N2C=NC3=C2N=CN=C3N)[C@H](O)[C@@H]1OP(=O)([O-])[O-])[C@@H](O)C(=O)NCCC(=O)NCCSC(=O)CCCCCCCCCCC(=O)[O-]
- FAD (MNXM1364149; chebi:57692), C27H33N9O15P2, charge 0, SMILES CC1=CC2=C(C=C1C)N(C[C@H](O)[C@H](O)[C@H](O)COP(=O)(O)OP(=O)(O)OC[C@H]1O[C@@H](N3C=NC4=C3N=CN=C4N)[C@H](O)[C@@H]1O)C1=NC(=O)NC(=O)C1=N2
- CoA (MNXM727276; chebi:57287), C21H32N7O16P3S, charge -4, SMILES CC(C)(COP(=O)([O-])OP(=O)([O-])OC[C@H]1O[C@@H](N2C=NC3=C2N=CN=C3N)[C@H](O)[C@@H]1OP(=O)([O-])[O-])[C@@H](O)C(=O)NCCC(=O)NCCS
- NAD(+) (MNXM8; chebi:57540), C21H26N7O14P2, charge -1, SMILES NC(=O)C1=CC=C[N+]([C@@H]2O[C@H](COP(=O)([O-])OP(=O)([O-])OC[C@H]3O[C@@H](N4C=NC5=C4N=CN=C5N)[C@H](O)[C@@H]3O)[C@@H](O)[C@H]2O)=C1

The same reaction in each source database:
- BiGG: Acetyl-CoA + Flavin adenine dinucleotide reduced + Nicotinamide adenine dinucleotide - reduced + 1-decanoyl-CoA = Coenzyme A + Flavin adenine dinucleotide oxidized + Nicotinamide adenine dinucleotide + Dodecanoyl-CoA

Names: FAD 9

Source identifiers: BiGG FAD_9
MetaNetX MNXR157310
